KIN11, SNF1-related protein kinase catalytic subunit alpha KIN11 (Arabidopsis thaliana)
============================================================

Lipid-related gene in the LIPID MAPS Proteome Database (LMP011286). Gene ID 822566. UniProt P92958.

Synonyms: AKIN11; ATKIN11; KIN11; SNF1 kinase homolog 11; SNF1-RELATED PROTEIN KINASE; SNF1-RELATED PROTEIN KINASE 1.2; SNRK1.2
EC Number: 2.7.11.1
Summary: encodes a SNF1-related protein kinase that physically interacts with SCF subunit SKP1/ASK1 and 20S proteosome subunit PAD1. It has also been shown to interact with the WD protein PDL1.
Catalytic Activity: ATP + a protein = ADP + a phosphoprotein.
Enzyme Regulation: Inactivated by the begomovirus AL2 protein or the curtovirus L2 protein. Activated by phosphorylation at Thr- 176. {ECO:0000269 PubMed:12671096, ECO:0000269 PubMed:19339507}.
Function: Catalytic subunit of the probable trimeric SNF1-related protein kinase (SnRK) complex, which may play a role in a signal transduction cascade regulating gene expression and carbohydrate metabolism in higher plants. The SnRK complex may also be involved in the regulation of fatty acid synthesis by phosphorylation of acetyl-CoA carboxylase and in assimilation of nitrogen by phosphorylating nitrate reductase. In vitro, KIN11 exhibits kinase activity on sucrose phosphate synthase and the kinase activity is inhibited by PRL1. May be a subunit of a SCF ubiquitin ligase complex and thus be involved in proteasomal ubiquitination. Involved in innate antiviral defenses. {ECO:0000269 PubMed:10220464, ECO:0000269 PubMed:11387208}.
Induction: Induced by sucrose. {ECO:0000269 PubMed:10220464}.
Ptm: Autophosphorylated. Phosphorylated at Thr-176 by GRIK1/SNAK2 and GRIK2/SNAK1. {ECO:0000269 PubMed:19339507}.
Similarity: Belongs to the protein kinase superfamily. CAMK Ser/Thr protein kinase family. SNF1 subfamily. {ECO:0000305}.
Similarity: Contains 1 KA1 (kinase-associated) domain. {ECO:0000255 PROSITE-ProRule:PRU00565}.
Similarity: Contains 1 protein kinase domain. {ECO:0000255 PROSITE-ProRule:PRU00159}.
Similarity: Contains 1 UBA domain. {ECO:0000255 PROSITE- ProRule:PRU00212}.
Subunit: Subunit of a probable heterotrimeric complex consisting of an alpha catalytic (KIN10 or KIN11) subunit, and a beta (KINB) and a gamma (KING or SNF4) non-catalytic regulatory subunits. Interacts with KINB2, KINB3, SNF4 and probably with KINB1 and KING1. Interacts with SKP1/ASK1, PAD1 and the N-terminus of PRL1. Potential subunit of a SCF ubiquitin ligase complex consisting of a SNF1-related protein kinase, SKP1 and CUL1. The association of the SCF complex with the proteasome may be mediated by PAD1 and seems to be inhibited by the interaction with PRL1. Interacts with DSP4. Interacts with the begomovirus AL2 protein and the curtovirus L2 protein. {ECO:0000269 PubMed:10220464, ECO:0000269 PubMed:10417704, ECO:0000269 PubMed:10929106, ECO:0000269 PubMed:11387208, ECO:0000269 PubMed:11522840, ECO:0000269 PubMed:12148529, ECO:0000269 PubMed:12671096, ECO:0000269 PubMed:15803412}.
Tissue Specificity: Expressed in roots, shoots, flower buds, flowers, siliques and leaves. {ECO:0000269 PubMed:10417704}.
KEGG pathways: Regulation of autophagy
Reactome pathways: AMPK inhibits chREBP transcriptional activation activity; Regulation of AMPK activity via LKB1; Translocation of GLUT4 to the plasma membrane
GO function: ATP binding (IEA); protein kinase activity (IDA); protein serine/threonine kinase activity (IEA)
GO process: carbohydrate metabolic process (IEA); fatty acid biosynthetic process (IEA); nitrate assimilation (IEA); protein autophosphorylation (IDA); protein phosphorylation (IDA); regulation of defense response to virus (IEA); viral process (IEA)
Domains: KA1 domain/Ssp2 C-terminal domain; Kinase associated domain 1 (KA1); Protein kinase domain; Protein kinase, ATP binding site; Protein kinase-like domain; Serine/threonine-protein kinase, active site; Serine/threonine/dual specificity protein kinase, catalytic domain; UBA-like; Ubiquitin-associated domain/translation elongation factor EF-Ts, N-terminal; Ubiquitin-associated/translation elongation factor EF1B, N-terminal, eukaryote